Benzoate degradation in Zea mays
Subsystem of Published model iRS1563, a genome-scale metabolic model of Zea mays. It holds 6 reactions and 5 genes.
The model file names no subsystems; reactions are grouped by the subsystem or pathway that their identifiers have in BiGG, VMH, KEGG or MetaCyc, so a group may be only a fragment of its pathway.

- NAD+ + 1,6-Dihydroxy-cis-2,4-cyclohexadiene-1-carboxylic acid <-> NADH + CO2 + Catechol in the cytoplasm. (1R,6S)-1,6-dihydroxycyclohexa-2,4-diene-1-carboxylate:NAD+ oxidoreductase (decarboxylating), encoded by LOC100284244 [GRMZM2G380650] or GRMZM2G018724.
- ATP + CoA + Benzoate <-> Diphosphate + AMP + H+ + S-Benzoate coenzyme A in the cytoplasm. Benzoate:CoA ligase (AMP-forming), encoded by LOC100284448 [GRMZM2G134747].
- 2 H2O + 2 ATP + Hydrogen-donor + S-Benzoate coenzyme A <-> 2 Orthophosphate + Hydrogen-acceptor + S-1,5-Cyclohexadiene-1-carboxylate coenzymeA in the cytoplasm. Cyclohexa-1,5-diene-1-carbonyl-CoA:acceptor oxidoreductase (aromatizing, ATP-forming), no gene assigned.
- NADH + Oxygen + 2 H+ + 3,4-Dihydroxybenzoate <-> H2O + NAD+ + CO2 + Benzene-1,2,4-triol in the cytoplasm. protocatechuate,NADH:oxygen oxidoreductase (1-hydroxylating, decarboxylating), encoded by LOC541913 [GRMZM2G071021].
- H2O + H+ + (Z)-5-Oxohex-2-enedioate -> CO2 + 4-Hydroxy-2-oxopentanoate in the cytoplasm. rxn02948, encoded by LOC100502545 [GRMZM2G102550].
- CoA + 3-Oxopimeloyl-CoA -> Acetyl-CoA + Glutaryl-CoA in the cytoplasm. dicarboxylate 3oxoacyl-coa thiolase (c7:0), no gene assigned.

Genes: LOC100284244, GRMZM2G018724, LOC100284448, LOC541913, LOC100502545